Olfactory receptors-F4
Signalling relations curated in SPIKE. Organism: Homo sapiens.
Mass Import

Family with members: OR4F5, OR4K15, OR4F17, OR4K5, OR4D1, OR4F21, OR4Q3, OR4M1, OR4F4, OR4F3, OR4E2, OR4D6, OR4N5, OR4D11, OR4K17, OR4F6, OR4M2, OR4C13, OR4C46, OR4C12, OR4X2, OR4D2, OR4F15, OR4B1, OR4D9, OR4D10, OR4A5, OR4F29, OR4L1, OR4K1, OR4K14, OR4N4, OR4K13, OR4C15, OR4K2, OR4N2, OR4D5, OR4F16, OR4X1, OR4A47, OR4C45, OR4C3, OR4S1, OR4P4, OR4A16, OR4S2, OR4C11, OR4C6, OR4C16, OR4A15